Caption: Simplified schematic diagram of biosynthetic pathways of prodiginines. Enz = cluster of enzymes. [90]. MAP = 2-methyl-3-n-amyl-pyrrole; MBC = 4-methoxy-2-2′-bipyrrole-5-carbaldehyde
Paper: Microbial Pigments: Major Groups and Industrial Applications. João Vitor de Oliveira Barreto, et al. Microorganisms. 2023 Dec;11(12). PMC10745774, F8
Pathway figure: Simplified schematic diagram of biosynthetic pathways of prodiginines
